CTP biosynthesis via salvage pathway in Pectobacterium carotovorum subsp. carotovorum (strain PC1)

Class: Pyrimidine metabolism

Sub-pathway: CTP from cytidine
Step 1 of 3: Uridine kinase, gene udk (PC1_1289), UniProt C6DCI6, EC 2.7.1.48
  uridine + ATP = UMP + ADP + H(+) [RHEA:16825]
  cytidine + ATP = CMP + ADP + H(+) [RHEA:24674]
  Location: Cytoplasm
  Evidence for the pathway: by sequence model
